MNXR201175: reaction in the MetaNetX namespace

Reaction: 3-hydroxybenzoate + H(+) + ATP + NADPH = diphosphate + 3-hydroxybenzaldehyde + NADP(+) + AMP
Mass and charge balanced.
Compounds:
- 3-hydroxybenzoate (MNXM1091763; chebi:16193), C7H5O3, charge -1, SMILES O=C([O-])C1=CC=CC(O)=C1
- H(+) (MNXM1; mnx:PROTON), H, charge 1, SMILES [H+]
- ATP (MNXM3; chebi:30616), C10H12N5O13P3, charge -4, SMILES NC1=NC=NC2=C1N=CN2[C@@H]1O[C@H](COP(=O)([O-])OP(=O)([O-])OP(=O)([O-])[O-])[C@@H](O)[C@H]1O
- NADPH (MNXM738702; chebi:57783), C21H26N7O17P3, charge -4, SMILES NC(=O)C1=CN([C@@H]2O[C@H](COP(=O)([O-])OP(=O)([O-])OC[C@H]3O[C@@H](N4C=NC5=C4N=CN=C5N)[C@H](OP(=O)([O-])[O-])[C@@H]3O)[C@@H](O)[C@H]2O)C=CC1
- diphosphate (MNXM11; chebi:33019), HO7P2, charge -3, SMILES [H]OP(=O)([O-])OP(=O)([O-])[O-]
- 3-hydroxybenzaldehyde (MNXM2483; chebi:16207), C7H6O2, charge 0, SMILES O=CC1=CC(O)=CC=C1
- NADP(+) (MNXM5; chebi:58349), C21H25N7O17P3, charge -3, SMILES NC(=O)C1=CC=C[N+]([C@@H]2O[C@H](COP(=O)([O-])OP(=O)([O-])OC[C@H]3O[C@@H](N4C=NC5=C4N=CN=C5N)[C@H](OP(=O)([O-])[O-])[C@@H]3O)[C@@H](O)[C@H]2O)=C1
- AMP (MNXM728294; chebi:456215), C10H12N5O7P, charge -2, SMILES NC1=NC=NC2=C1N=CN2[C@@H]1O[C@H](COP(=O)([O-])[O-])[C@@H](O)[C@H]1O

The same reaction in each source database:
- Rhea 68884: 3-hydroxybenzoate + NADPH + ATP + H(+) = 3-hydroxybenzaldehyde + AMP + diphosphate + NADP(+)
